Receptors of complement activation (RCA)
Organism: Homo sapiens
Source: UniProt family, family

Members (4):
CD55, CR1, CR1L, CR2